MNXR114274: malonyl-CoA:malonyl-CoA malonyltransferase (decarboxylating, phloroglucinol-forming)

Reaction: 3 malonyl-CoA + 3 H(+) = 3 CO2 + 1,3,5-trihydroxybenzene + 3 CoA
Mass and charge balanced.
Compounds:
- malonyl-CoA (MNXM1106093; chebi:57384), C24H33N7O19P3S, charge -5, SMILES CC(C)(COP(=O)([O-])OP(=O)([O-])OC[C@H]1O[C@@H](N2C=NC3=C2N=CN=C3N)[C@H](O)[C@@H]1OP(=O)([O-])[O-])[C@@H](O)C(=O)NCCC(=O)NCCSC(=O)CC(=O)[O-]
- H(+) (MNXM1; mnx:PROTON), H, charge 1, SMILES [H+]
- CO2 (MNXM13; chebi:16526), CO2, charge 0, SMILES O=C=O
- 1,3,5-trihydroxybenzene (MNXM1769; chebi:16204), C6H6O3, charge 0, SMILES OC1=CC(O)=CC(O)=C1
- CoA (MNXM727276; chebi:57287), C21H32N7O16P3S, charge -4, SMILES CC(C)(COP(=O)([O-])OP(=O)([O-])OC[C@H]1O[C@@H](N2C=NC3=C2N=CN=C3N)[C@H](O)[C@@H]1OP(=O)([O-])[O-])[C@@H](O)C(=O)NCCC(=O)NCCS
EC numbers: 2.3.1.253 (phloroglucinol synthase)

The same reaction in each source database:
- KEGG R10967 (malonyl-CoA:malonyl-CoA malonyltransferase (decarboxylating, phloroglucinol-forming)): 3 Malonyl-CoA <=> Phloroglucinol + 3 CoA + 3 CO2
- MetaCyc RXN-17845: 3 malonyl-CoA + 3 H+ => phloroglucinol + 3 CO2 + 3 coenzyme A
- Rhea 50380: 3 malonyl-CoA + 3 H(+) = 1,3,5-trihydroxybenzene + 3 CO2 + 3 CoA
- ModelSEED rxn46564: 3 H+ + 3 Malonyl-CoA = 3 CoA + 3 CO2 + Phloroglucinol
